Pathway figure: Simplified schematics of the MAPK and PI3K pathways in melanoma and the clinical compounds available for their inhibition
Paper: Targeting BRAF in advanced melanoma: a first step towards manageable disease. Adina Vultur, et al. Clin Cancer Res. ;17(7):1658-1663. PMC3079374, Figure 1
Automatic matches of the figure's words to Homo sapiens gene names (unchecked): BRAF, PTEN, ARAF, MTOR, RICTOR

Caption: Simplified schematics of the MAPK and PI3K pathways in melanoma and the clinical compounds available for their inhibition. In the absence of BRAF mutations, receptor tyrosine kinases are activated by their ligands and activate RAS and PI3K. RAS then activates the RAF/MEK/ERK signaling cascade which eventually provides survival, proliferation, invasion, and angiogenesis advantages to melanoma tumors. BRAF mutant melanoma cells are sensitive to BRAF inhibitors but resistance can occur via a RAF isoform switch and other compensatory pathways. Combinatorial approaches targeting more than one molecule within one pathway or several pathways simultaneously need to be carefully investigated as potential treatment options for melanomas refractory to BRAF inhibitors. Compounds targeting the MAPK and PI3K pathways, and currently being tested in clinic trials, are indicated.
